One subsystem of OptFlux repository model iLC915, a genome-scale metabolic model of Komagataella phaffii GS115: 4 reactions.

- 0.569 CMP_C9H14N3O8P + 7.374 H2O_H2O + 0.584 GMP_C10H14N5O8P + 0.737 AMP_C10H14N5O7P + 1.182 UMP_C9H13N2O9P + 7.374 ATP_C10H16N5O13P3 -> 7.374 ADP_C10H15N5O10P2 + 7.374 Orthophosphate_H3PO4 + FABrna in the cytoplasm. FAB, polymerization of nucleotides, no gene assigned.
- 0.997 FABaa + 2.8e-05 FABdna + 0.0029 FABrna -> FAB in the cytoplasm. FAB biosynthesis, no gene assigned.
- 0.215 L-Cysteine_C3H7NO2S + 1.3761 L-Serine_C3H7NO3 + 0.387 L-Aspartate_C4H7NO4 + 0.215 L-Asparagine_C4H8N2O3 + 0.5591 L-Alanine_C3H7NO2 + 0.6451 L-Valine_C5H11NO2 + 0.4731 L-Glutamate_C5H9NO4 + 0.55901 L-Glutamine_C5H10N2O3 + 0.387 L-Phenylalanine_C9H11NO2 + 0.43 L-Arginine_C6H14N4O2 + 0.7741 L-Leucine_C6H13NO2 + 0.7311 L-Threonine_C4H9NO3 + 0.387 L-Tyrosine_C9H11NO3 + 0.215 L-Isoleucine_C6H13NO2 + 0.086 L-Tryptophan_C11H12N2O2 + 39.3881 H2O_H2O + 0.5161 L-Proline_C5H9NO2 + 0.387 L-Lysine_C6H14N2O2 + 0.172 L-Histidine_C6H9N3O2 + 0.6021 Glycine_C2H5NO2 + 0.043 L-Methionine_C5H11NO2S + 39.3881 ATP_C10H16N5O13P3 -> FABaa + 39.3881 ADP_C10H15N5O10P2 + 39.3881 Orthophosphate_H3PO4 in the cytoplasm. FAB, polymerization of amino acids, no gene assigned.
- 10.447 H2O_H2O + 0.737 dTMP_C10H15N2O8P + 0.569 dGMP_C10H14N5O7P + 1.182 dAMP_C10H14N5O6P + 0.584 dCMP_C9H14N3O7P + 10.447 ATP_C10H16N5O13P3 -> 10.447 ADP_C10H15N5O10P2 + 10.447 Orthophosphate_H3PO4 + FABdna in the cytoplasm. FAB, polymerization of deoxynucleotides, no gene assigned.

Subsystem: Biosynthesis of FAB